RHEA:67948: 3-O-{beta-D-galactosyl-(1->3)-[6-O-sulfo-N-acetyl-beta-D-glucosaminyl-(1->6)]-N-acetyl-alpha-D-galactosaminyl}-L-seryl-[protein] + UDP-alpha-D-galactose = 3-O-{beta-D-galactosyl-(1->3)-[beta-D-galactosyl-(1->4)-6-O-sulfo-N-acetyl-beta-D-glucosaminyl-(1->6)]-N-acetyl-alpha-D-galactosaminyl}-L-seryl-[protein] + UDP + H(+)

Left side:
- 3-O-{beta-D-galactosyl-(1->3)-[6-O-sulfo-N-acetyl-beta-D-glucosaminyl-(1->6)]-N-acetyl-alpha-D-galactosaminyl}-L-seryl-[protein]: GENERIC:17367; reactive part O(3)-{beta-D-galactosyl-(1->3)-[6-O-sulfo-N-acetyl-beta-D-glucosaminyl-(1->6)]-N-acetyl-alpha-D-galactosaminyl}-L-serine residue (CHEBI:176494)
- UDP-alpha-D-galactose [UDP-α-D-galactose(2−)]: CHEBI:66914; formula C15H22N2O17P2, charge -2; SMILES O=c1ccn([C@@H]2O[C@H](COP(=O)([O-])OP(=O)([O-])O[C@H]3O[C@H](CO)[C@H](O)[C@H](O)[C@H]3O)[C@@H](O)[C@H]2O)c(=O)[nH]1
Right side:
- 3-O-{beta-D-galactosyl-(1->3)-[beta-D-galactosyl-(1->4)-6-O-sulfo-N-acetyl-beta-D-glucosaminyl-(1->6)]-N-acetyl-alpha-D-galactosaminyl}-L-seryl-[protein]: GENERIC:17398; reactive part O(3)-{beta-D-galactosyl-(1->3)-[beta-D-galactosyl-(1->4)-6-O-sulfo-N-acetyl-beta-D-glucosaminyl-(1->6)]-N-acetyl-alpha-D-galactosaminyl}-L-serine residue (CHEBI:176635)
- UDP [UDP(3−)]: CHEBI:58223; formula C9H11N2O12P2, charge -3; SMILES O=c1ccn([C@@H]2O[C@H](COP(=O)([O-])OP(=O)([O-])[O-])[C@@H](O)[C@H]2O)c(=O)[nH]1
- H(+) [hydron]: CHEBI:15378; formula H, charge 1; SMILES [H+]
Reaction SMILES (left to right): *N[C@@H](CO[C@H]1O[C@H](CO[C@]2([H])O[C@H](COS(=O)(=O)[O-])[C@@H](O)[C@H](O)[C@H]2NC(C)=O)[C@H](O)[C@H](O[C@@H]2O[C@H](CO)[C@H](O)[C@H](O)[C@H]2O)[C@H]1NC(C)=O)C(*)=O.O=C1C=CN([C@@H]2O[C@H](COP(=O)([O-])OP(=O)([O-])O[C@H]3O[C@H](CO)[C@H](O)[C@H](O)[C@H]3O)[C@@H](O)[C@H]2O)C(=O)N1>>*N[C@@H](CO[C@H]1O[C@H](CO[C@]2([H])O[C@H](COS(=O)(=O)[O-])[C@@H](O[C@@H]3O[C@H](CO)[C@H](O)[C@H](O)[C@H]3O)[C@H](O)[C@H]2NC(C)=O)[C@H](O)[C@H](O[C@@H]2O[C@H](CO)[C@H](O)[C@H](O)[C@H]2O)[C@H]1NC(C)=O)C(*)=O.O=C1C=CN([C@@H]2O[C@H](COP(=O)([O-])OP(=O)([O-])[O-])[C@@H](O)[C@H]2O)C(=O)N1.[H+]
Status: approved, chemically balanced.

Enzymes curated in Swiss-Prot (4 proteins, 4 organisms):
- Cricetulus griseus (Chinese hamster) (Cricetulus barabensis griseus): B4GALT4, Beta-1,4-galactosyltransferase 4 (Q80WN7; physiological direction left-to-right; by similarity)
- Homo sapiens (Human): B4GALT4, Beta-1,4-galactosyltransferase 4 (O60513; physiological direction left-to-right; curator inference; PMID:12511560)
- Mus musculus (Mouse): B4galt4, Beta-1,4-galactosyltransferase 4 (Q9JJ04; physiological direction left-to-right; by similarity)
- Rattus norvegicus (Rat): B4galt4, Beta-1,4-galactosyltransferase 4 (Q66HH1; physiological direction left-to-right; by similarity)

Literature: PMID:12511560, PMID:12714507
